A compound

[Properties]
* Formula: H3PO2
* Exact mass: 65.9871
* Mol weight: 66.00

The compound described above: Phosphinate
KEGG compound C05339
Also called: Phosphinic acid; Hypophosphorous acid; Hyopophosphite

[Comment]
* Same as: D02334

[Cross-references]
* CAS: 6303-21-5
* PubChem: 7717
* NIKKAJI: J95.183H
